MNXR203519: resveratrol 4'-O-methyltransferase

Reaction: S-adenosyl-L-homocysteine + rhapontigenin + H(+) = S-adenosyl-L-methionine + piceatannol
Mass and charge balanced.
EC numbers: 2.1.1.399 (resveratrol 4'-O-methyltransferase)

The same reaction in each source database:
- Rhea 82191: piceatannol + S-adenosyl-L-methionine = rhapontigenin + S-adenosyl-L-homocysteine + H(+)
